Ahnak (MGI:MGI:1316648)
GO-CAM causal activity model. Organism: Mus musculus.

Annotated activities:
- Ahnak has protein binding; input Dysf [PMID 20405035]
Other statements:
- Ahnak (located in cell-cell junction) [PMID 8408266]